MNXR165013: glucoside 3-dehydrogenase (cytochrome c)

Reaction: 3-keto-beta-D-galactose + 2 H(+) + 2 a reduced c-type cytochrome = D-galactose + 2 an oxidized c-type cytochrome
Mass and charge balanced.
Compounds:
- 3-keto-beta-D-galactose (MNXM1103441; chebi:27453), C6H10O6, charge 0, SMILES O=C1[C@@H](O)[C@H](O)O[C@H](CO)[C@@H]1O
- H(+) (MNXM1; mnx:PROTON), H, charge 1, SMILES [H+]
- a reduced c-type cytochrome (MNXM731959; metacycM:Cytochromes-C-Reduced), C34H32FeN4O4S2*2, charge -2, SMILES [*]SC(C)C1=C(C)C2=CC3=C(C(C)S[*])C(C)=C4C=C5C(C)=C(CCC(=O)[O-])C6=[N+]5[Fe-2]5(N7C(=CC1=[N+]25)C(C)=C(CCC(=O)[O-])C7=C6)N43
- D-galactose (MNXM1108176; chebi:4139), C6H12O6, charge 0, SMILES OC[C@H]1OC(O)[C@H](O)[C@@H](O)[C@H]1O
- an oxidized c-type cytochrome (MNXM230; metacycM:Cytochromes-C-Oxidized), C34H32FeN4O4S2*2, charge -1, SMILES [*]SC(C)C1=C(C)C2=CC3=C(C(C)S[*])C(C)=C4C=C5C(C)=C(CCC(=O)[O-])C6=[N+]5[Fe-]5(N7C(=CC1=[N+]25)C(C)=C(CCC(=O)[O-])C7=C6)N43
EC numbers: 1.1.2.11 (glucoside 3-dehydrogenase (cytochrome c))

The same reaction in each source database:
- MetaCyc RXN-20684: D-galactopyranose + 2 an oxidized c-type cytochrome => 3-dehydro-D-galactopyranose + 2 a reduced c-type cytochrome + 2 H+
